Organism: Homo sapiens

Receptors in cell-cell communication lists:
- INSR (Insulin receptor): listed by CellTalkDB, Cellinker (via LIANA), EMBRACE (via LIANA), LRdb, OmniPath ligrecextra, Ramilowski 2015, iTALK; literature supported; PMID 11374898, 9447983, 17145710
- ITGA1 (Integrin alpha-1): listed by CellTalkDB, EMBRACE (via LIANA), LIANA consensus, LRdb, OmniPath ligrecextra, Ramilowski 2015, iTALK; putative; PMID 32196115
- ITGB5 (Integrin beta-5): listed by CellTalkDB, EMBRACE (via LIANA), LIANA consensus, LRdb, OmniPath ligrecextra, Ramilowski 2015, iTALK; putative; PMID 32196115

Ligand: SORBS1
Protein name: Sorbin and SH3 domain-containing protein 1